yhbW
Escherichia coli K-12 MG1655, RegulonDB 14.5

Location: 3303448-3304455, forward strand
Promoter sequences: the transcription start is the capital letter

Genes in order:
1. yhbW (b3160): putative luciferase-like monooxygenase YhbW

Transcription units:
- yhbW; activated by MarA, Rob, SoxS. Weak evidence, PMID 21097628.
